MNXR112527: R09083

Reaction: FMNH2 (MNXM1107623) + O2 (MNXM735438) = 5,6-dimethylbenzimidazole (MNXM1531) + D-erythrose 4-phosphate (MNXM258) + H2O (WATER)
Not balanced or not checked.
Compounds:
- FMNH2 (MNXM1107623; chebi:57618), C17H21N4O9P, charge -2, SMILES CC1=C(C)C=C2C(=C1)NC1=C(NC(=O)NC1=O)N2C[C@H](O)[C@H](O)[C@H](O)COP(=O)([O-])[O-]
- O2 (MNXM735438; chebi:15379), O2, charge 0, SMILES O=O
- 5,6-dimethylbenzimidazole (MNXM1531; chebi:15890), C9H10N2, charge 0, SMILES CC1=C(C)C=C2NC=NC2=C1
- D-erythrose 4-phosphate (MNXM258; chebi:16897), C4H7O7P, charge -2, SMILES O=C[C@H](O)[C@H](O)COP(=O)([O-])[O-]
- H2O (WATER; mnx:WATER), H2O, charge 0, SMILES [H]O[H]
EC numbers: 1.13.11.79 (aerobic 5,6-dimethylbenzimidazole synthase); 1.14.99.40 (Transferred entry: 1.13.11.79)

The same reaction in each source database:
- KEGG R09083: Reduced FMN + Oxygen <=> Dimethylbenzimidazole + D-Erythrose 4-phosphate + H2O
- ModelSEED rxn15951 (R09083): O2 + FMNH2 = H2O + D-Erythrose4-phosphate + Dimethylbenzimidazole
